ThdN, Aminotransferase (MITE MITE0000432; uniprot UPI0002B7707F, genpept ANW12120.1)

Organism: Streptomyces albogriseolus
Cluster: thienodolin (MIBiG BGC0001374)
Cofactors: Pyridoxal phosphate

Reaction 1: deamination. ThdN (homologue to ThnJ) converts 6-chlorotryptophan to 6-chloroindole-3-pyruvate
  NC(Cc1c[nH]c2cc(Cl)ccc12)C(=O)O => O=C(O)C(=O)Cc1c[nH]c2cc(Cl)ccc12 [intermediate]
  reaction SMARTS: [#7:1]-[#6:2](-[#6:13](=[#8:15])-[#8:14])-[#6:3]-[#6:4]1:[#6:12]2:[#6:7](:[#6:8]:[#6:9](:[#6:10]:[#6:11]:2)-[Cl:16]):[#7:6]:[#6:5]:1>>[#8:1]=[#6:2](-[#6:13](=[#8:15])-[#8:14])-[#6:3]-[#6:4]1:[#6:12]2:[#6:7](:[#6:8]:[#6:9](:[#6:10]:[#6:11]:2)-[Cl:16]):[#7:6]:[#6:5]:1
  evidence: Knock-out studies; doi:10.1002/cbic.201400016

References: doi:10.1002/cbic.201400016, doi:10.1002/cbic.201500670